Curated chemical-gene interactions, Comparative Toxicogenomics Database
Organism: Macaca fuscata

Effects on cell and tissue processes:
- the compound inhibits the reaction [Acetylcholine inhibits the reaction [Dinoprost results in increased positive regulation of vasoconstriction]], in Arteries (PMID 12675279)

Compound: 17-octadecynoic acid (MeSH C047008)
